pathway: Steroid biosynthesis

ModelSEED model template for microbial. Each reaction is followed by the functional roles that bring it into a model.

2 Farnesyldiphosphate <=> PPi + Presqualene diphosphate (rxn00498; conditional)
NADPH + H+ + Presqualene diphosphate <=> NADP + PPi + Supraene (rxn02062; conditional)
NADPH + O2 + H+ + Supraene <=> H2O + NADP + Squalene 2,3-oxide (rxn02063; conditional)
Squalene 2,3-oxide <=> Lanosterol (rxn02290; conditional)
NADPH + H+ + Lanosterol <=> NADP + 24,25-Dihydrolanosterol (rxn02618; conditional)
NADP + Cholesterol <=> NADPH + H+ + Desmosterol (rxn01063; conditional)
NAD + Cholesterol <=> NADH + H+ + Provitamin D3 (rxn01058; conditional)
NADP + Cholesterol <=> NADPH + H+ + Provitamin D3 (rxn01062; conditional)
NADPH + O2 + H+ + Calcidiol <=> H2O + NADP + Calcitriol (rxn02578; conditional)
NADPH + O2 + H+ + Calcitriol => H2O + NADP + Calcitetrol (rxn16357; conditional)
Cycloeucalenol <=> Obtusifoliol (rxn02677; conditional)
3 NADPH + 3 O2 + 2 H+ + Obtusifoliol <=> 4 H2O + 3 NADP + Formate + delta8,14 -Sterol (rxn03996; conditional)
NADPH + H+ + delta8,14 -Sterol <=> NADP + 4alpha-Methylfecosterol (rxn07314; conditional)
4alpha-Methylfecosterol <=> 24-Methylene lophenol (rxn07315; conditional)
S-Adenosyl-L-methionine + 24-Methylene lophenol <=> S-Adenosyl-homocysteine + H+ + 24-Ethylidene lophenol (rxn04028; conditional)
S-Adenosyl-L-methionine + Zymosterol <=> S-Adenosyl-homocysteine + H+ + Fecosterol (rxn03063; conditional)
NADP + Zymostenol <=> NADPH + H+ + Zymosterol (rxn03007; conditional)
Lathosterol <=> Zymostenol (rxn02407; conditional)
NADP + 14-Demethyllanosterol <=> NADPH + H+ + 4,4-Dimethyl-5alpha-cholesta-8,14,24-trien-3beta-ol (rxn03911; conditional)
NADP + Ergosterol <=> NADPH + H+ + 5,7,22,24(28)-Ergostatetraenol (rxn03913; conditional)
H2O + Calcidiol + Oxidizedferredoxin <=> O2 + 2 H+ + Vitamin D3 + Reducedferredoxin (rxn06424; conditional)
S-Adenosyl-L-methionine + Cycloartenol <=> S-Adenosyl-homocysteine + H+ + 24-Methylenecycloartanol (rxn07312; conditional)
NADPH + H+ + Isofucosterol <=> NADP + Sitosterol (rxn07319; conditional)
NADPH + H+ + 24-Methylenecholesterol <=> NADP + Campesterol (rxn07324; conditional)
Fecosterol <=> Episterol (rxn07328; gapfilling)
NADP + Episterol <=> NADPH + H+ + 5,7,24(28)-Ergostatrienol (rxn07336; conditional)
  requires: lathosterol oxidase (EC 1.14.21.6)
NADP + 5,7,24(28)-Ergostatrienol <=> NADPH + H+ + 5,7,22,24(28)-Ergostatetraenol (rxn07337; gapfilling)
NADPH + H+ + 14-Demethyllanosterol <=> NADP + 4,4-Dimethyl-5alpha-cholesta-8-en-3beta-ol (rxn11681; conditional)
NADPH + H+ + 7-Dehydrodesmosterol <=> NADP + Provitamin D3 (rxn11682; conditional)
3 NADPH + 3 O2 + 2 H+ + 14-Demethyllanosterol <=> 4 H2O + 3 NADP + 4alpha-Methylzymosterol-4-carboxylate (rxn11683; conditional)
NADP + 4alpha-Methylzymosterol-4-carboxylate <=> NADPH + CO2 + 3-Keto-4-methylzymosterol (rxn07325; conditional)
  requires: sterol-4alpha-carboxylate 3-dehydrogenase (decarboxylating) (EC 1.1.1.170)
NADPH + H+ + 3-Keto-4-methylzymosterol <=> NADP + 4-methylzymosterol (rxn14019; conditional)
  requires: 3-keto-steroid reductase (EC 1.1.1.270)
NADPH + H+ + 5,7,22,24(28)-Ergostatetraenol => NADP + 5-Dehydroepisterol (rxn15680; gapfilling)
NADP + Episterol <=> NADPH + H+ + 5-Dehydroepisterol (rxn15679; gapfilling)
H2O + Cholesterol ester <=> Carboxylic acid + Cholesterol (rxn01066; conditional)
Cholesterol + Acyl-CoA <=> CoA + Cholesterol ester (rxn06002; conditional)
Squalene 2,3-oxide <=> Cycloartenol (rxn02291; conditional)
NADH + O2 + H+ + Lathosterol <=> 2 H2O + NAD + Provitamin D3 (rxn02371; conditional)
  requires: lathosterol oxidase (EC 1.14.21.6)
Zymosterol <=> 5alpha-Cholesta-7,24-dien-3beta-ol (rxn03281; conditional)
NADP + Lathosterol <=> NADPH + H+ + 5alpha-Cholesta-7,24-dien-3beta-ol (rxn03973; conditional)
NADPH + O2 + H+ + Lathosterol <=> 2 H2O + NADP + Provitamin D3 (rxn04993; conditional)
  requires: lathosterol oxidase (EC 1.14.21.6)
3 NADPH + 3 O2 + 2 H+ + Lanosterol <=> 4 H2O + 3 NADP + Formate + 4,4-Dimethyl-5alpha-cholesta-8,14,24-trien-3beta-ol (rxn03912; conditional)